NVP ADW742
Homo sapiens, Comparative Toxicogenomics Database, MeSH C502355

NVP ADW742 results in decreased activity of protein:
- IGF1R (PMID 16740780)

NVP ADW742 results in decreased secretion of protein:
- VEGFA (PMID 16740780)

Interactions in context:
- Doxorubicin promotes the reaction [NVP ADW742 inhibits the reaction [IGF1 protein results in increased phosphorylation of AKT1 protein]] (PMID 16740780)
- Imatinib Mesylate promotes the reaction [NVP ADW742 inhibits the reaction [IGF1 protein results in increased phosphorylation of AKT1 protein]] (PMID 16740780)
- NVP ADW742 inhibits the reaction [IGF1 protein results in increased phosphorylation of AKT1 protein] (PMID 16740780)
- Vincristine promotes the reaction [NVP ADW742 inhibits the reaction [IGF1 protein results in increased phosphorylation of AKT1 protein]] (PMID 16740780)
- Imatinib Mesylate promotes the reaction [NVP ADW742 inhibits the reaction [IGF1 protein results in increased phosphorylation of MTOR protein]] (PMID 16740780)
- NVP ADW742 inhibits the reaction [IGF1 protein results in increased phosphorylation of IGF1R protein] (PMID 16740780)
- NVP ADW742 inhibits the reaction [IGF1 protein results in increased phosphorylation of MTOR protein] (PMID 16740780)
- [NVP ADW742 co-treated with Imatinib Mesylate] results in decreased secretion of VEGFA protein (PMID 16740780)
